EC 4.6.1.1: adenylate cyclase (BRENDA) (part 8 of 25)
Reaction: ATP = 3',5'-cyclic AMP + diphosphate

Activators (+) (continued):
- Calmodulin (activates, the N-terminal portion of CaM binds to the beta-hairpin region in the CA domain of CyaA, interaction mode, structure analysis of the calmodulin-CyaA complex and interface, and mechanism of catalytic activation, detailed overview. The N-terminus of CaM is linked to the C-terminus of CaM by a flexible linker with a defined degree of freedom. The potency of CaM D50C mutant to activate CyaA is enhanced about 10fold, mutants T26C or T41C); Bordetella pertussis [Guo 2008]
- Calmodulin (calmodulin activation of isoform Adcy1 can be regulated by selctive oxidation of the C-terminal Met residues in calmodulin, and by two N-terminal Met residues, M36 and M51. CaM with all Met residues oxidized is unable to activate the enzyme); Bos taurus [Luebker 2015]
- Calmodulin (co-application of 200 nM Ca2+ and calmodulin enhances the rate of cAMP synthesis by a factor of about 2.5); Calliphora vicina [Heindorff 2012]
- Calmodulin (isozyme AC8 is a pure Ca2+/calmodulin sensor); Mus musculus [Zhang 2008]
- Calmodulin (maximal activity at 0.001 mM); Bordetella pertussis [Selwa 2014]
- Calmodulin (no detectable stimulation of enzyme activity); Pseudomonas aeruginosa [Yahr 1998]
- Calmodulin (required for activity); Bacillus anthracis [Spangler 2008]
- Calmodulin (requirement for dual regulation of the AC by both Gs activation and Ca2+/calmodulin in a time-dependent manner); Aplysia sp. [Willoughby 2007]
- Calmodulin (stimulates AC1 and AC8 in a Ca2+-dependent manner); Mus musculus [Watts 2007]
- Calmodulin (stimulates AC8); Homo sapiens [Willoughby 2007]
- Calmodulin (stimulates AC8 in a Ca2+-dependent manner); Rattus norvegicus [Watts 2007]
- Calmodulin (stimulates AC8 which shows a dis-inhibitory activation mechanism, Ca2+ stimulates transmembrane isozymes AC1 and AC8 via calmodulin, and inhibits AC5 and AC6 directly); Mus musculus [Martin 2009]
- Calmodulin (stimulates the soluble isozyme); Medicago sativa [Lomovatskaya 2008]
- Calmodulin (strong activation); Bordetella pertussis [Lawrence 2002]
- cAMP (activation of recombinant cyaB1 via N-terminal GAF domains); Anabaena sp. [Kanacher 2002]
- cAMP (the stimulatory effect of cAMP on adenylyl cyclase activity is enhanced in the presence of 0.005 mM Ca2+ and decreased in the presence of 0.1 mM Ca2+); Tetrahymena pyriformis [Derkach 2010]
- CAP (for full activation of the AC in vivo RAS2-GTP, CAP and Gpa2 modulate the enzyme synergistically); Schizosaccharomyces pombe [Linder 2006]
- Carbachol (carbachol-induced capacitative Ca2+ entry clearly stimulates AC8-mediated cAMP production at the single-cell level); Homo sapiens [Willoughby 2006]
- catecholamine (activation); Phycomyces blakesleeanus, Homo sapiens [Cohen 1980, Wedner 1977]
- cholera toxin; Mus musculus [Strait 2007]
- clonidine (slight stimulatory effect on cAMP concentrations); Bos taurus [Lastro 2006]
- CO2; Anabaena sp. [Hammer 2006]
- CO2 (induces acidification of cells, accompanied by a rise in intracellular HCO3-); Homo sapiens [Schmid 2007]
- CO2 (stimulates 2fold at 20 mM at pH 7.5); Synechocystis sp. [Hammer 2006]
- CO2 (synergistic effects of synthetic muramyl dipeptides and CO2); Candida albicans [Xu 2008]
- crude extract of cytosolic proteins from CHO cells (at least 500fold increased adenylate cyclase activity); Pseudomonas aeruginosa [Yahr 1998]
- D-(-)-2,3-butanediol (isoforms AC6 and AC7show about 30% stimulation of activity with 100 mM D-(-)-2,3-butanediol, isoform AC9 shows about 10% stimulation of activity with 100 mM D-(-)-2,3-butanediol); Homo sapiens [Hasanuzzaman 2010]
- D-glucose (the stimulatory effect of D-glucose does not change in the presence of Ca2+ and calmodulin antagonists chloropromazine, N-(6-aminohexyl)-1-naphthalenesulfonamide hydrochloride, and N-(6-aminohexyl)-5-chloro-1-naphthalenesulfonamide hydrochloride); Tetrahymena pyriformis [Derkach 2010]
- D1A dopamine receptor; Homo sapiens [Hasanuzzaman 2010]
- dihydrexidine (a dopamine receptor agonist, the activation by can be reversed by D1-receptor antagonists SCH23390, SKF83566, and butaclamol); Rattus norvegicus [Vonk 2008]
- dopamine (140% activation at 0.1 mM, activation in hippocampus and striatum, the stimulation is partially inhibited, up to 48%, by oxotremorine, inhibition of stimulation is blocked by muscarinic toxin MT3, purified from Dendroaspis angusticeps snake venom, overview); Rattus norvegicus [Sanchez 2009]
- dopamine (a dopamine receptor agonist, the activation by can be reversed by D1-receptor antagonists SCH23390, SKF83566, and butaclamol); Rattus norvegicus [Vonk 2008]
- dopamine (about 2fold activation by 0.1 mM); Mus musculus [Goettle 2009]
- dopamine (activation); Phycomyces blakesleeanus [Cohen 1980]
- EGF (the stimulatory effect of EGF on adenylyl cyclase activity is enhanced in the presence of 0.005 mM Ca2+ and decreased in the presence of 0.1 mM Ca2+); Tetrahymena pyriformis [Derkach 2010]
- EGTA (significantly increases cumulus cell cAMP concentrations); Bos taurus [Lastro 2006]
- Epidermal growth factor (increases cAMP accumulation in a GTP-dependent manner, enhances AC5 activity via phosphorylation of Galphas on one or more tyrosine residues); Rattus norvegicus [Beazely 2006]
- Epidermal growth factor (stimulates AC5, which is required for activation of a KCa1.1 channel in vascular smooth muscle and the subsequent upregulation of genes critical for cell proliferation); Rattus norvegicus [Willoughby 2007]
- epinephrin (activation); Phycomyces blakesleeanus [Cohen 1980]
- epinephrine (about 2fold activation by 0.1 mM); Mus musculus [Goettle 2009]
- epinephrine (significantly activates cortical adenylyl cyclase); Oryctolagus cuniculus [Erdorf 2011]
- ethanol (AC2 is less responsive to ethanol than rat AC3 or human AC7, N-terminal 28-amino-acid region of the C1a domain and the C-terminal region of the AC molecule are important for the enhancement of AC activity by ethanol); Rattus norvegicus [Yoshimura 2006]
- ethanol (AC3 is far less responsive, AC2 is less responsive to ethanol than human AC7, N-terminal 28-amino-acid region of the C1a domain and the C-terminal region of the adenylate cyclase molecule are important for the enhancement of adenylate cyclase activity by ethanol); Rattus norvegicus [Yoshimura 2006]
- ethanol (AC7 is the most ethanol responsive isoform, N-terminal 28-amino-acid region of the C1a domain and the C-terminal region of the AC molecule are important for the enhancement of AC activity by ethanol); Homo sapiens [Yoshimura 2006]
- ethanol (potentiates AC7 activity through a PKC-delta-mediated phosphorylation); Homo sapiens [Willoughby 2007]
- ethanol (stimulates isoform AC6, AC7 and AC9 activity); Homo sapiens [Hasanuzzaman 2010]
- forskolin; Mus musculus, Homo sapiens, Rattus norvegicus, Bos taurus, Apis mellifera, Solanum tuberosum, Nicotiana tabacum, Medicago sativa, Bryum argenteum, Plasmodium falciparum, Plasmodium berghei, Plasmodium yoelii, Rhinella arenarum [Defer 2000, Asboth 2001, Wang 2007, Diel 2008, Strait 2007, Beazely 2006, Gao 2007, Wachten 2006, Watts 2007, Sinha 2007, Li 2008, Zachariou 2008, Wann 2009, Lai 2008, Gao 2008a, Lomovatskaya 2008, Dwivedi 2008, Ono 2008, Mann 2009, Oener 2010, Werthmann 2009, Mato 2010, Taylor 2010, O'Brien 2011]
- forskolin (actions of Ca2+ chelator BAPTA are overcome by exposure to 0.001 mM forskolin, a direct stimulator of AC1, to restore cAMP levels); Cavia porcellus [Mattick 2007]
- forskolin (activated by 0.001 mM forskolin, coapplication of geldanamycin (0.1-10 nM) effectively suppresses the increase in forskolin-activated adenylate cyclase activation by 56%); Homo sapiens [Koshimizu 2010]
- forskolin (activates isozymes AC-I to AC-VIII, but not AC-IX, which contains no forskolin binding site); Mus musculus [Mann 2008]
- forskolin (activates the enzyme, the mu-opioid selective agonists sufentanil and DAMGO inhibit forskolin-stimulated adenylyl cyclase activity through a mechanism involving pertussis toxin sensitive Gai/o subunits, overview); Rattus norvegicus [Mostany 2008]
- forskolin (activates the transmembrane isozyme); Rattus norvegicus [Lomovatskaya 2008]
- forskolin (activation); Bos taurus, Mammalia, Homo sapiens, Oryctolagus cuniculus, Rattus norvegicus, Drosophila melanogaster, Mus musculus, Carassius auratus, Canis lupus familiaris [Yeager 1985, Wolff 1985, Dessauer 1996, Read 1991, Pfeuffer 1991, Dessauer 1997, Feinstein 1991, Tang 1991, Iourgenko 1997, Premont 1996, Sethi 1993, Plesneva 1998, Kirkham 1993, Colvin 1991, Pozo 1996, Khan 1990, Wadman 1991, Wang 1991]
- forskolin (activation in a Mg2+-dependent manner); Rattus norvegicus [Vonk 2008]
- forskolin (activation in hippocampus, striatum, and amygdala. The stimulation is inhibited in vivo by oxotremorine, which is not affected by scopolamine. M4 is the main subtype responsible for muscarinic inhibition of forskolin-stimulated enzyme, overview); Rattus norvegicus [Sanchez 2009]
- forskolin (binds to the cytoplasmic domains, structure overview. Isozyme group IV contains forskolin-insensitive isozyme AC9, mode of regulation, overview); Mammalia, Mus musculus [Sadana 2009]
- forskolin (catalytic heterodimer VC1-IIC2); Rattus norvegicus, Canis lupus familiaris [Mou 2006]
- forskolin (decreased forskolin-stimulated adenylyl cyclase activity in suicide subjects); Homo sapiens [Donati 2008]
- forskolin (direct adenylate cyclase agonist, causes smaller increases in contraction and Ca2+ transient amplitudes in aged compared to younger ventricular myocytes); Rattus norvegicus [Farrell 2008a]
- forskolin (forskolin activation is elevated by nicotine treatment in adolescence, especially in males); Rattus norvegicus [Slotkin 2008]
- forskolin (forskolin binds cyclase relatively weakly in the absence of the Galphas subunit. The presence of Galphas substantially increases the ability of forskolin to complement and activate the cyclase); Homo sapiens [Ritt 2016]
- forskolin (forskolin increases basal AC activity in Sf9 cell membranes expressing isoforms AC1 and AC2 by about 2-5fold, forskolin activates ACs in the order of potency AC1>AC5>mouse heart AC >AC2); Mus musculus [Goettle 2009]
- forskolin (forskolin-sensitive isozymes); Homo sapiens [Kloster 2008]
- forskolin (forskolin-stimulated cAMP production is significantly increased to levels that do not differ between isoforms following the expression of AC1, AC2, AC5, or AC6); Rattus norvegicus [Gros 2006]
- forskolin (free G protein Gsalpha subunits enhance adenylate cyclase responses to forskolin); Cricetulus griseus, Homo sapiens [Ryzhov 2009]
- forskolin (increases cAMP in both the plasma membrane and cytosolic compartments, induces inter-endothelial cell gaps in cells expressing the soluble adenylate cyclase, when the soluble chimaera is relocalized to the plasma membrane, the forskolin-stimulated adenylate cyclase activity does not induce gaps); synthetic construct [Sayner 2006]
- forskolin (increases substantially cAMP concentrations); Bos taurus [Lastro 2006]
- forskolin (increases the number of active synapses); Mus musculus, Rattus norvegicus [Moulder 2008]
- forskolin (leads to cAMP accumulation in C6 glioma cells expressing the mu-opioid-receptor); Homo sapiens [Clark 2008]
- forskolin (scarcely enhanced enzyme activity); Mytilus galloprovincialis [Fabbri 2006]
- forskolin (scarcely stimulated enzyme activity); Ruditapes philippinarum [Valbonesi 2004]
- forskolin (significantly activates cortical adenylyl cyclase); Oryctolagus cuniculus [Erdorf 2011]
- forskolin (slight activation, recombinant CyaB1-maltose binding protein fusion); Anabaena sp. [Tada 2001]
- forskolin (stimulates Gbetagamma subunits whereby enhancing the activity of enzymes); Homo sapiens [Gao 2007]
- forskolin (stimulates an 11fold increase in cAMP); Mus musculus [Ortiz-Capisano 2007a]
- forskolin (stimulates the activity of soluble forms of ACV comprising their C1 and C2 domains, but Gbeta1gamma2 does not alter the ability of the agonist to regulate adenylate cyclase activity); Canis lupus familiaris [Gao 2007]
- forskolin (stimulates tmAC activity 1.6fold); Strongylocentrotus purpuratus [Beltran 2007]
- forskolin (strong activation); Mus musculus [Bosier 2009]
- forskolin (structure-activity relationship); Homo sapiens [Koukoulitsa 2008]
- G protein subunit (requirement for dual regulation of the AC by both Gs activation and Ca2+/calmodulin in a time-dependent manner); Aplysia sp. [Willoughby 2007]
- G-protein; Rattus norvegicus [Ramos 2008]
- G-protein (activation by betagamma subunits); Homo sapiens [Bernatchez 2003]
- G-protein (betagamma subunit); Homo sapiens [Bernatchez 2003]
- G-protein (betagamma subunits); Homo sapiens [Bernatchez 2003]
- G-protein alpha-subunit; Homo sapiens [Cumbay 2004]
- G-protein coupled receptor; Mus musculus [Baker 1999]
- Galphas; Bos taurus, Mus musculus, Homo sapiens, Rattus norvegicus [Diel 2008, Beazely 2006, Gao 2007]
- Galphas (catalytic heterodimer VC1-IIC2); Rattus norvegicus, Canis lupus familiaris [Mou 2006]
- Galphas (stimulates Gbetagamma subunits whereby enhancing the activity of enzymes); Homo sapiens [Gao 2007]
- Galphas (stimulates the VC1-IIC2 heterodimer); Rattus norvegicus, Canis lupus familiaris [Sinha 2007]
- Galphas (stimulates the activity of soluble forms of ACV comprising their C1 and C2 domains, but Gbeta1gamma2 does not alter the ability of the agonist to regulate adenylate cyclase activity); Canis lupus familiaris [Gao 2007]
- GALPHAS protein (250fold stimulation isoform V, 500fold stimulation isoform VI); Homo sapiens [Chen-Goodspeed 2005]
- Gbeta1gamma2 (increases the activation of ACV and ACVI by forskolin or Galphas. Gbetagamma subunits derived from sources other than Gi participate in mediating the full activation of ACVI by the beta-adrenergic receptor agonist, isoproterenol); Homo sapiens [Gao 2007]
- Gbetagamma (Gbetagamma conditionally stimulates ACVI, but does not stimulate ACV); Canis lupus familiaris [Gao 2007]
- Gbetagamma (a second isoform- and regulator-specific contact site in C2 is necessary to render enzyme activity susceptible to Gbetagamma modulation. In addition to the PFAHL-motif in C1b of ACII, Gbetagamma contacts the KF-loop in C2); Bos taurus [Diel 2008]
- Gbetagamma (conditionally stimulates ACV and ACVI); Rattus norvegicus [Gao 2007]
- Gbetagamma (stimulates AC2); Mus musculus [Willoughby 2007]
- glucagon (0.04 mM glucagon significantly activates cortical and medulla adenylyl cyclase); Oryctolagus cuniculus [Erdorf 2011]
- glucagon (activation); Bos taurus [Herman 1976]
- glucagon-like peptide-1 (stimulates the enzyme via activation of the specific G protein-coupled receptor GLP-1); Rattus norvegicus [Ramos 2008]
- glucose; Rattus norvegicus [Ramos 2008]
- Gpa2 (for full activation of the AC in vivo RAS2-GTP, CAP and Gpa2 modulate the enzyme synergistically); Schizosaccharomyces pombe [Linder 2006]
- Gsalpha (AC5 undergoes a cooperative activation by Gsalpha); Homo sapiens [Cooper 2006]
- Gsalpha (signal transduction from beta-adrenergic receptors via trimeric Gs proteins to their downstream targets, e.g. ACs); Apis mellifera [Wachten 2006]
- GSalpha proteins (mediate stimulation of the adenylyl cyclase in case of hyperglycemia); Rattus norvegicus [Li 2008]
- GTP (activation); Neurospora crassa, Phycomyces blakesleeanus, Cavia porcellus, Rattus norvegicus, Canis lupus familiaris, Mus musculus [Rosenberg 1983, Cohen 1980, Deschodt-Lanckman 1977, Braun 1991, Colvin 1991, Pozo 1996]
- GTP-gamma-S (activation); Mus musculus, Rattus norvegicus [Pozo 1996]

References:
[Yeager 1985] Yeager, R.E.; Heideman, W.; Rosenberg, G.B.; Storm, D.R. Purification of the calmodulin-sensitive adenylate cyclase from bovine cerebral cortex (1985), Biochemistry, 24, 3776-3783.
[Wolff 1985] Wolff, J.; Cook, G.H. Microtubule-associated adenylate cyclase (1985), Biochim. Biophys. Acta, 844, 34-41.
[Rosenberg 1983] Rosenberg, G.B.; Pall, M.L. Characterization of an ATP-Mg2+-dependent guanine nucleotide-stimulated adenylate cyclase from Neurospora crassa (1983), Arch. Biochem. Biophys., 221, 243-253.
[Cohen 1980] Cohen, R.J.; Ness, J.L.; Whiddon, S.M. Adenylate cyclase from Phycomyces sporangiophore (1980), Phytochemistry, 19, 1913-1918.
[Dessauer 1996] Dessauer, C.W.; Gilman, A.G. Purification and characterization of a soluble form of mammalian adenylyl cyclase (1996), J. Biol. Chem., 271, 16967-16974.
[Read 1991] Read, L.K.; Mikkelsen, R.B. Plasmodium falciparum-infected erythrocytes contain an adenylate cyclase with properties which differ from those of the host enzyme (1991), Mol. Biochem. Parasitol., 45, 109-120.
[Deschodt-Lanckman 1977] Deschodt-Lanckman, M.; Robberecht, P.; Christophe, J. Characterization of VIP-sensitive adenylate cyclase in guinea pig brain (1977), FEBS Lett., 83, 76-80.
[Wedner 1977] Wedner, H.J.; Parker, C.W. Adenylate cyclase activity in lymphocyte subcellular fractions. Characterization of a nuclear adenylate cyclase (1977), Biochem. J., 162, 483-491.
[Braun 1991] Braun, T. Purification of soluble form of adenylyl cyclase from testes (1991), Methods Enzymol., 195, 130-136.
[Herman 1976] Herman, C.A.; Zahler, W.L.; Doak, G.A.; Campbell, B.J. Bull sperm adenylate cyclase: localization and partial characterization (1976), Arch. Biochem. Biophys., 177, 622-629.
[Pfeuffer 1991] Pfeuffer, E.; Mollner, S.; Pfeuffer, T. Purification of adenylyl cyclase from heart and brain (1991), Methods Enzymol., 195, 83-91.
[Dessauer 1997] Dessauer, C.W.; Gilman, A.G. The catalytic mechanism of mammalian adenylyl cyclase. Equilibrium binding and kinetic analysis of P-site inhibition (1997), J. Biol. Chem., 272, 27787-27795.
[Feinstein 1991] Feinstein, P.G.; Schrader, K.A.; Bakalyar, H.A.; Tang, W-J.; Krupinski, J.; Gilman, A.G.; Reed, R.R. Molecular cloning and characterization of a Ca2+/calmodulin-insensitive adenylyl cyclase from rat brain (1991), Proc. Natl. Acad. Sci. USA, 88, 10173-10177.
[Tang 1991] Tang, W.J.; Krupinski, J.; Gilman, A.G. Expression and characterization of calmodulin-activated (type I) adenylylcyclase (1991), J. Biol. Chem., 266, 8595-8603.
[Iourgenko 1997] Iourgenko, V.; Kliot, B.; Cann, M.J.; Levin, L.R. Cloning and characterization of a Drosophila adenylyl cyclase homologous to mammalian type IX (1997), FEBS Lett., 413, 104-108.
[Premont 1996] Premont, R.T.; Matsuoka, I.; Mattei, M.G.; Pouille, Y.; Defer, N.; Hanoune, J. Identification and characterization of a widely expressed form of adenylyl cyclase (1996), J. Biol. Chem., 271, 13900-13907.
[Sethi 1993] Sethi, R.; Dhalla, K.S.; Shah, K.R.; Dhalla, N.S. Characterization of adenylyl cyclase in heart sarcolemma in the absence or presence of alamethicin (1993), Mol. Cell. Biol., 119, 185-193.
[Plesneva 1998] Plesneva, S.A.; Nalivaeva, N.N.; Zhuravin, I.A. Adenylate cyclase system of the rat striatum: regulatory properties and the effects of gangliosides (1998), Neurosci. Behav. Physiol., 28, 392-396.
[Kirkham 1993] Kirkham, D.M.; Henley, J.M. Characterization of adenylyl cyclase in goldfish brain (1993), Biochem. Pharmacol., 46, 1559-1563.
[Colvin 1991] Colvin, R.A.; Oibo, J.A.; Allen, R.A. Calcium inhibition of cardiac adenylyl cyclase. Evidence for two distinct sites of inhibition (1991), Cell Calcium, 12, 19-27.
[Pozo 1996] Pozo, D.; Segura, J.J.; Carrero, I.; Guijarro, L.G.; Prieto, J.C.; Calvo, J.R. Characterization of adenylyl cyclase stimulated by VIP in rat and mouse peritoneal macrophage membranes (1996), Biochim. Biophys. Acta, 1312, 249-254.
[Khan 1990] Khan, N.A.; Quemener, V.; Moulinoux, J.P. Inhibition of adenylate cyclase activity by polyamines in human erythrocyte plasma membranes (1990), Life Sci., 46, 43-47.
[Wadman 1991] Wadman, I.A.; Farndale, R.W.; Martin, B.R. Evidence for regulation of human platelet adenylate cyclase by phosphorylation. Inhibition by ATP and guanosine 5 -[beta-thio]diphosphate occur by distinct mechanisms (1991), Biochem. J., 276, 621-630.
[Wang 1991] Wang, P.; Storm, D.R. Purification and characterization of calmodulin-sensitive adenylyl cyclase from bovine brain (1991), Methods Enzymol., 195, 65-82.
[Defer 2000] Defer, N.; Best-Belpomme, M.; Hanoune, J. Tissue specificity and physiological relevance of various isoforms of adenylyl cyclase (2000), Am. J. Physiol., 279, F400-F416.
[Kanacher 2002] Kanacher, T.; Schultz, A.; Linder, J.U.; Schultz, J.E. A GAF-domain-regulated adenylyl cyclase from Anabaena is a self-activating cAMP switch (2002), EMBO J., 21, 3672-3680.
[Lawrence 2002] Lawrence, A.J.; Coote, J.G.; Kazi, Y.F.; Lawrence, P.D.; MacDonald-Fyall, J.; Orr, B.M.; Parton, R.; Riehle, M.; Sinclair, J.; Young, J.; Price, N.C. A direct pyrophosphatase-coupled assay provides new insights into the activation of the secreted adenylate cyclase from Bordetella pertussis by calmodulin (2002), J. Biol. Chem., 277, 22289-22296.
[Baker 1999] Baker, L.P.; Nielsen, M.D.; Impey, S.; Hacker, B.M.; Poser, S.W.; Chan, M.Y.M.; Storm, D.R. Regulation and immunohistochemical localization of bg-stimulated adenylyl cyclases in mouse hippocampus (1999), J. Neurosci., 19, 180-192.
[Cumbay 2004] Cumbay, M.G.; Watts, V.J. Novel Regulatory Properties of Human Type 9 Adenylate Cyclase (AC9) (2004), J. Pharmacol. Exp. Ther., 310, 108-115.
[Tada 2001] Tada, T.; Sekimoto, H.; Ohmori, M. Biochemical characterization of an adenylate cyclase, CyaB1, in the cyanobacterium Anabaena sp. strain PCC 7120 (2001), J. Plant Res., 114, 387-394.
[Bernatchez 2003] Bernatchez, R.; Belkacemi, L.; Rassart, E.; Daoud, G.; Simoneau, L.; Lafond, J. Differential expression of membrane and soluble adenylyl cyclase isoforms in cytotrophoblast cells and syncytiotrophoblasts of human placenta (2003), Placenta, 24, 648-657.
[Asboth 2001] Asboth, G.; Price, S.A.; Bellinger, J.; Ledger, W.; Barlow, D.H.; Bernal, A.L. Characterization of adenylyl cyclases in cultured human granulosa cells (2001), Reproduction, 121, 217-228.
[Fabbri 2006] Fabbri, E.; Capuzzo, A. Adenylyl cyclase activity and its modulation in the gills of Mytilus galloprovincialis exposed to Cr6+ and Cu2+ (2006), Aquat. Toxicol., 76, 59-68.
[Chen-Goodspeed 2005] Chen-Goodspeed, M.; Lukan, A.N.; Dessauer, C.W. Modeling of Gas and Gai Regulation of Human Type V and VI Adenylyl Cyclase (2005), J. Biol. Chem., 280, 1808-1816.
[Valbonesi 2004] Valbonesi, P.; Caselli, F.; Capuzzo, A.; Fabbri, E. Modulation of adenyl cyclase activity in the gills of Tapes philippinarum (2004), J. Exp. Zool. A, 301, 952-960.
[Yahr 1998] Yahr, T.L.; Vallis, A.J.; Hancock, M.K.; Barbieri, J.T.; Frank, D.W. ExoY, an adenylate cyclase secreted by the Pseudomonas aeruginosa type III system (1998), Proc. Natl. Acad. Sci. USA, 95, 13899-13904.
[Yoshimura 2006] Yoshimura, M.; Pearson, S.; Kadota, Y.; Gonzalez, C.E. Identification of ethanol responsive domains of adenylyl cyclase (2006), Alcohol. Clin. Exp. Res., 30, 1824-1832.
[Beltran 2007] Beltran, C.; Vacquier, V.D.; Moy, G.; Chen, Y.; Buck, J.; Levin, L.R.; Darszon, A. Particulate and soluble adenylyl cyclases participate in the sperm acrosome reaction (2007), Biochem. Biophys. Res. Commun., 358, 1128-1135.
[Hammer 2006] Hammer, A.; Hodgson, D.R.; Cann, M.J. Regulation of prokaryotic adenylyl cyclases by CO2 (2006), Biochem. J., 396, 215-218.
[Wang 2007] Wang, S.C.; Lai, H.L.; Chiu, Y.T.; Ou, R.; Huang, C.L.; Chern, Y. Regulation of type V adenylate cyclase by Ric8a, a guanine nucleotide exchange factor (2007), Biochem. J., 406, 383-388.
[Diel 2008] Diel, S.; Beyermann, M.; Navarro Llorens, J.M.; Wittig, B.; Kleuss, C. Two Interaction Sites on Mammalian Adenylyl Cyclase Type I and II: modulation by calmodulin and Gbetagamma (2008), Biochem. J., 411, 449-456.
[Sayner 2006] Sayner, S.; Stevens, T. Soluble adenylate cyclase reveals the significance of compartmentalized cAMP on endothelial cell barrier function (2006), Biochem. Soc. Trans., 34, 492-494.
[Strait 2007] Strait, K.A.; Stricklett, P.K.; Kohan, D.E. Altered collecting duct adenylyl cyclase content in collecting duct endothelin-1 knockout mice (2007), BMC Nephrol., 8, 8.
[Linder 2006] Linder, J.U. Class III adenylyl cyclases: molecular mechanisms of catalysis and regulation (2006), Cell. Mol. Life Sci., 63, 1736-1751.
[Gros 2006] Gros, R.; Ding, Q.; Chorazyczewski, J.; Pickering, J.G.; Limbird, L.E.; Feldman, R.D. Adenylyl cyclase isoform-selective regulation of vascular smooth muscle proliferation and cytoskeletal reorganization (2006), Circ. Res., 99, 845-852.
[Beazely 2006] Beazely, M.A.; Watts, V.J. Regulatory properties of adenylate cyclases type 5 and 6: A progress report (2006), Eur. J. Pharmacol., 535, 1-12.
[Ortiz-Capisano 2007a] Ortiz-Capisano, M.C.; Ortiz, P.A.; Harding, P.; Garvin, J.L.; Beierwaltes, W.H. Decreased intracellular calcium stimulates renin release via calcium-inhibitable adenylyl cyclase (2007), Hypertension, 49, 162-169.
[Gao 2007] Gao, X.; Sadana, R.; Dessauer, C.W.; Patel, T.B. Conditional stimulation of type V and VI adenylyl cyclases by G protein betagamma subunits (2007), J. Biol. Chem., 282, 294-302.
[Willoughby 2006] Willoughby, D.; Cooper, D.M. Ca2+ stimulation of adenylyl cyclase generates dynamic oscillations in cyclic AMP (2006), J. Cell Sci., 119, 828-836.
[Schmid 2007] Schmid, A.; Sutto, Z.; Nlend, M.C.; Horvath, G.; Schmid, N.; Buck, J.; Levin, L.R.; Conner, G.E.; Fregien, N.; Salathe, M. Soluble adenylyl cyclase is localized to cilia and contributes to ciliary beat frequency regulation via production of cAMP (2007), J. Gen. Physiol., 130, 99-109.
[Wachten 2006] Wachten, S.; Schlenstedt, J.; Gauss, R.; Baumann, A. Molecular identification and functional characterization of an adenylyl cyclase from the honeybee (2006), J. Neurochem., 96, 1580-1590.
[Mattick 2007] Mattick, P.; Parrington, J.; Odia, E.; Simpson, A.; Collins, T.; Terrar, D. Ca2+-stimulated adenylyl cyclase isoform AC1 is preferentially expressed in guinea-pig sino-atrial node cells and modulates the I(f) pacemaker current (2007), J. Physiol., 582, 1195-1203.
[Watts 2007] Watts, V.J. Adenylyl cyclase isoforms as novel therapeutic targets: an exciting example of excitotoxicity neuroprotection (2007), Mol. Interv., 7, 70-73.
[Mou 2006] Mou, T.C.; Gille, A.; Suryanarayana, S.; Richter, M.; Seifert, R.; Sprang, S.R. Broad specificity of mammalian adenylyl cyclase for interaction with 2,3-substituted purine- and pyrimidine nucleotide inhibitors (2006), Mol. Pharmacol., 70, 878-886.
[Lastro 2006] Lastro, M.; Collins, S.; Currie, W.B. Adenylyl cyclases in oocyte maturation: a characterization of AC isoforms in bovine cumulus cells (2006), Mol. Reprod. Dev., 73, 1202-1210.
[Willoughby 2007] Willoughby, D.; Cooper, D.M. Organization and Ca2+ regulation of adenylyl cyclases in cAMP microdomains (2007), Physiol. Rev., 87, 965-1010.
[Sinha 2007] Sinha, S.C.; Sprang, S.R. Structure, mechanism, regulation and evolution of class III nucleotidyl cyclases (2007), Rev. Physiol. Biochem. Pharmacol., 157, 105-140.
[Cooper 2006] Cooper, D.M.; Crossthwaite, A.J. Higher-order organization and regulation of adenylyl cyclases (2006), Trends Pharmacol. Sci., 27, 426-431.
[Li 2008] Li, Y.; Descorbeth, M.; Anand-Srivastava, M.B. Role of oxidative stress in high glucose-induced decreased expression of Gialpha proteins and adenylyl cyclase signaling in vascular smooth muscle cells (2008), Am. J. Physiol. Heart Circ. Physiol., 294, H2845-H2854.
[Spangler 2008] Spangler, C.M.; Spangler, C.; Goettle, M.; Shen, Y.; Tang, W.J.; Seifert, R.; Schaeferling, M. A fluorimetric assay for real-time monitoring of adenylyl cyclase activity based on terbium norfloxacin (2008), Anal. Biochem., 381, 86-93.
[Bosier 2009] Bosier, B.; Hermans, E.; Lambert, D.M. Concomitant activation of adenylyl cyclase suppresses the opposite influences of CB(1) cannabinoid receptor agonists on tyrosine hydroxylase expression (2009), Biochem. Pharmacol., 77, 216-227.
[Zachariou 2008] Zachariou, V.; Liu, R.; LaPlant, Q.; Xiao, G.; Renthal, W.; Chan, G.C.; Storm, D.R.; Aghajanian, G.; Nestler, E.J. Distinct roles of adenylyl cyclases 1 and 8 in opiate dependence: behavioral, electrophysiological, and molecular studies (2008), Biol. Psychiatry, 63, 1013-1021.
[Koukoulitsa 2008] Koukoulitsa, C.; Zervou, M.; Demetzos, C.; Mavromoustakos, T. Comparative docking studies of labdane-type diterpenes with forskolin at the active site of adenylyl cyclase (2008), Bioorg. Med. Chem., 16, 8237-8243.
[Slotkin 2008] Slotkin, T.A.; Ryde, I.T.; Mackillop, E.A.; Bodwell, B.E.; Seidler, F.J. Adolescent nicotine administration changes the responses to nicotine given subsequently in adulthood: adenylyl cyclase cell signaling in brain regions during nicotine administration and withdrawal, and lasting effects (2008), Brain Res. Bull., 76, 522-530.
[Wann 2009] Wann, B.P.; DAnjou, B.; Bah, T.M.; Webster, H.H.; Godbout, R.; Rousseau, G. Effect of olfactory bulbectomy on adenylyl cyclase activity in the limbic system (2009), Brain Res. Bull., 79, 32-36.
[Xu 2008] Xu, X.L.; Lee, R.T.; Fang, H.M.; Wang, Y.M.; Li, R.; Zou, H.; Zhu, Y.; Wang, Y. Bacterial peptidoglycan triggers Candida albicans hyphal growth by directly activating the adenylyl cyclase Cyr1p (2008), Cell Host Microbe, 4, 28-39.
[Kloster 2008] Kloster, M.M.; Hafte, T.T.; Moltzau, L.R.; Naderi, E.H.; Dahle, M.K.; Skalhegg, B.S.; Gaudernack, G.; Levy, F.O.; Naderi, S.; Blomhoff, H.K. EBV infection renders B cells resistant to growth inhibition via adenylyl cyclase (2008), Cell. Signal., 20, 1169-1178.
[Mann 2008] Mann, L.; Heldman, E.; Shaltiel, G.; Belmaker, R.H.; Agam, G. Lithium preferentially inhibits adenylyl cyclase V and VII isoforms (2008), Int. J. Neuropsychopharmacol., 11, 533-539.
[Lai 2008] Lai, N.C.; Tang, T.; Gao, M.H.; Saito, M.; Takahashi, T.; Roth, D.M.; Hammond, H.K. Activation of cardiac adenylyl cyclase expression increases function of the failing ischemic heart in mice (2008), J. Am. Coll. Cardiol., 51, 1490-1497.
[Guo 2008] Guo, Q.; Jureller, J.E.; Warren, J.T.; Solomaha, E.; Florian, J.; Tang, W.J. Protein-protein docking and analysis reveal that two homologous bacterial adenylyl cyclase toxins interact with calmodulin differently (2008), J. Biol. Chem., 283, 23836-23845.
[Gao 2008a] Gao, M.H.; Tang, T.; Guo, T.; Miyanohara, A.; Yajima, T.; Pestonjamasp, K.; Feramisco, J.R.; Hammond, H.K. Adenylyl cyclase type VI increases Akt activity and phospholamban phosphorylation in cardiac myocytes (2008), J. Biol. Chem., 283, 33527-33535.
[Ramos 2008] Ramos, L.S.; Zippin, J.H.; Kamenetsky, M.; Buck, J.; Levin, L.R. Glucose and GLP-1 stimulate cAMP production via distinct adenylyl cyclases in INS-1E insulinoma cells (2008), J. Gen. Physiol., 132, 329-338.
[Donati 2008] Donati, R.J.; Dwivedi, Y.; Roberts, R.C.; Conley, R.R.; Pandey, G.N.; Rasenick, M.M. Postmortem brain tissue of depressed suicides reveals increased Gs alpha localization in lipid raft domains where it is less likely to activate adenylyl cyclase (2008), J. Neurosci., 28, 3042-3050.
[Zhang 2008] Zhang, M.; Moon, C.; Chan, G.C.; Yang, L.; Zheng, F.; Conti, A.C.; Muglia, L.; Muglia, L.J.; Storm, D.R.; Wang, H. Ca-stimulated type 8 adenylyl cyclase is required for rapid acquisition of novel spatial information and for working/episodic-like memory (2008), J. Neurosci., 28, 4736-4744.
[Moulder 2008] Moulder, K.L.; Jiang, X.; Chang, C.; Taylor, A.A.; Benz, A.M.; Conti, A.C.; Muglia, L.J.; Mennerick, S. A specific role for Ca2+-dependent adenylyl cyclases in recovery from adaptive presynaptic silencing (2008), J. Neurosci., 28, 5159-5168.
[Vonk 2008] Vonk, A.; Reinart, R.; Rinken, A. Modulation of adenylyl cyclase activity in rat striatal homogenate by dopaminergic receptors (2008), J. Pharmacol. Sci., 108, 63-70.
[Lomovatskaya 2008] Lomovatskaya, L.A.; Romanenko, A.S.; Filinova, N.V. Plant adenylate cyclases (2008), J. Recept. Signal Transduct. Res., 28, 531-542.
[Farrell 2008a] Farrell, S.R.; Howlett, S.E. The age-related decrease in catecholamine sensitivity is mediated by ss(1)-adrenergic receptors linked to a decrease in adenylate cyclase activity in ventricular myocytes from male Fischer 344 rats (2008), Mech. Ageing Dev., 129, 735-744.
[Clark 2008] Clark, M.J.; Linderman, J.J.; Traynor, J.R. Endogenous regulators of G protein signaling differentially modulate full and partial mu-opioid agonists at adenylyl cyclase as predicted by a collision coupling model (2008), Mol. Pharmacol., 73, 1538-1548.
[Martin 2009] Martin, A.C.; Willoughby, D.; Ciruela, A.; Ayling, L.J.; Pagano, M.; Wachten, S.; Tengholm, A.; Cooper, D.M. Capacitative Ca2+ entry via Orai1 and STIM1 regulates adenylyl cyclase type 8 (2009), Mol. Pharmacol., 75, 830-842.
[Sanchez 2009] Sanchez, G.; Colettis, N.; Vazquez, P.; Cervenansky, C.; Aguirre, A.; Quillfeldt, J.A.; Jerusalinsky, D.; Kornisiuk, E. Muscarinic inhibition of hippocampal and striatal adenylyl cyclase is mainly due to the M(4) receptor (2009), Neurochem. Res., 34, 1363-1371.
[Mostany 2008] Mostany, R.; Diaz, A.; Valdizan, E.M.; Rodriguez-Munoz, M.; Garzon, J.; Hurle, M.A. Supersensitivity to mu-opioid receptor-mediated inhibition of the adenylyl cyclase pathway involves pertussis toxin-resistant Galpha protein subunits (2008), Neuropharmacology, 54, 989-997.
[Dwivedi 2008] Dwivedi, Y.; Pandey, G.N. Adenylyl cyclase-cyclicAMP signaling in mood disorders: Role of the crucial phosphorylating enzyme protein kinase A (2008), Neuropsychiatr. Disease Treat., 4, 161-176.
[Sadana 2009] Sadana, R.; Dessauer, C.W. Physiological roles for G protein-regulated adenylyl cyclase isoforms: insights from knockout and overexpression studies (2009), Neurosignals, 17, 5-22.
[Ono 2008] Ono, T.; Cabrita-Santos, L.; Leitao, R.; Bettiol, E.; Purcell, L.A.; Diaz-Pulido, O.; Andrews, L.B.; Tadakuma, T.; Bhanot, P.; Mota, M.M.; Rodriguez, A. Adenylyl cyclase alpha and cAMP signaling mediate Plasmodium sporozoite apical regulated exocytosis and hepatocyte infection (2008), PLoS Pathog., 4, e1000008.
[Ryzhov 2009] Ryzhov, S.; Zaynagetdinov, R.; Goldstein, A.E.; Matafonov, A.; Biaggioni, I.; Feoktistov, I. Differential role of the carboxy-terminus of the A(2B) adenosine receptor in stimulation of adenylate cyclase, phospholipase Cbeta, and interleukin-8 (2009), Purinergic Signal., 5, 289-298.
[Koshimizu 2010] Koshimizu, T.A.; Tsuchiya, H.; Tsuda, H.; Fujiwara, Y.; Shibata, K.; Hirasawa, A.; Tsujimoto, G.; Fujimura, A. Inhibition of heat shock protein 90 attenuates adenylate cyclase sensitization after chronic morphine treatment (2010), Biochem. Biophys. Res. Commun., 392, 603-607.
[Mann 2009] Mann, L.; Heldman, E.; Bersudsky, Y.; Vatner, S.F.; Ishikawa, Y.; Almog, O.; Belmaker, R.H.; Agam, G. Inhibition of specific adenylyl cyclase isoforms by lithium and carbamazepine, but not valproate, may be related to their antidepressant effect (2009), Bipolar. Disord., 11, 885-896.
[Oener 2010] Oener, S.S.; Kaya, A.I.; Onaran, H.O.; Oezcan, G.; Ugur, O. beta2-Adrenoceptor, Gs and adenylate cyclase coupling in purified detergent-resistant, low density membrane fractions (2010), Eur. J. Pharmacol., 630, 42-52.
[Goettle 2009] Goettle, M.; Geduhn, J.; Koenig, B.; Gille, A.; Hoecherl, K.; Seifert, R. Characterization of mouse heart adenylyl cyclase (2009), J. Pharmacol. Exp. Ther., 329, 1156-1165.
[Werthmann 2009] Werthmann, R.C.; von Hayn, K.; Nikolaev, V.O.; Lohse, M.J.; Buenemann, M. Real-time monitoring of cAMP levels in living endothelial cells: thrombin transiently inhibits adenylyl cyclase 6 (2009), J. Physiol., 587, 4091-4104.
[Mato 2010] Mato, S.; Vidal, R.; Castro, E.; Diaz, A.; Pazos, A.; Valdizan, E.M. Long-term fluoxetine treatment modulates cannabinoid type 1 receptor-mediated inhibition of adenylyl cyclase in the rat prefrontal cortex through 5-hydroxytryptamine 1A receptor-dependent mechanisms (2010), Mol. Pharmacol., 77, 424-434.
[Taylor 2010] Taylor, M.; Grundt, P.; Griffin, S.A.; Newman, A.H.; Luedtke, R.R. Dopamine D3 receptor selective ligands with varying intrinsic efficacies at adenylyl cyclase inhibition and mitogenic signaling pathways (2010), Synapse, 64, 251-266.
[Hasanuzzaman 2010] Hasanuzzaman, M.; Yoshimura, M. Effects of straight chain alcohols on specific isoforms of adenylyl cyclase (2010), Alcohol. Clin. Exp. Res., 34, 743-749.
[Derkach 2010] Derkach, K.; Shpakov, A.; Uspenskaya, Z.; Yudin, A. Functional characteristics of calcium-sensitive adenylyl cyclase of the infusorian Tetrahymena pyriformis (2010), Cell Tissue Biol., 4, 587-593.
[O'Brien 2011] O'Brien, E.D.; Krapf, D.; Cabada, M.O.; Visconti, P.E.; Arranz, S.E. Transmembrane adenylyl cyclase regulates amphibian sperm motility through protein kinase A activation (2011), Dev. Biol., 350, 80-88.
[Erdorf 2011] Erdorf, M.; Seifert, R. Pharmacological characterization of adenylyl cyclase isoforms in rabbit kidney membranes (2011), Naunyn Schmiedebergs Arch. Pharmacol., 383, 357-372.
[Heindorff 2012] Heindorff, K.; Blenau, W.; Walz, B.; Baumann, O. Characterization of a Ca2+/calmodulin-dependent AC1 adenylyl cyclase in a non-neuronal tissue, the blowfly salivary gland (2012), Cell Calcium, 52, 103-112.
[Selwa 2014] Selwa, E.; Davi, M.; Chenal, A.; Sotomayor-Perez, A.C.; Ladant, D.; Malliavin, T.E. Allosteric activation of Bordetella pertussis adenylyl cyclase by calmodulin: molecular dynamics and mutagenesis studies (2014), J. Biol. Chem., 289, 21131-21141.
[Luebker 2015] Luebker, C.; Urbauer, R.; Moskovitz, J.; Dove, S.; Weisemann, J.; Fedorova, M.; Urbauer, J.; Seifert, R. Membranous adenylyl cyclase 1 activation is regulated by oxidation of N- and C-terminal methionine residues in calmodulin (2015), Biochem. Pharmacol., 93, 196-209 .
[Ritt 2016] Ritt, M.; Sivaramakrishnan, S. Correlation between activity and domain complementation in adenylyl cyclase demonstrated with a novel fluorescence resonance energy transfer sensor (2016), Mol. Pharmacol., 89, 407-412 .